mir-8 (mir-8 (mir-200) microRNA family)
Signalling relations curated in SPIKE. Organism: Homo sapiens.

- Family with members: MIR141, MIR429, MIR200A, MIR200C, MIR200B
- Downstream: mir-8 inhibits (-) ZEB1 [Park 2008, PMID 18381893] [Gregory 2008, PMID 18376396]
- Downstream: mir-8 inhibits (-) ZEB2 [Gregory 2008, PMID 18376396] [Park 2008, PMID 18381893]